Relations of Homo sapiens SLC10A2 in Comparative Toxicogenomics Database, through Pathway Commons

SLC10A2 is affected by 2-palmitoylglycerol [PMID 37199045]; GW 4064 [PMID 35224661]; N-benzyloxycarbonyl-L-leucyl-L-leucyl-L-leucinal [PMID 24498857]; Resveratrol [PMID 24498857]; SB 203580 [PMID 37315771]; benzo[a]pyrene [PMID 19770486, 21964900, 22316170, 27901495]; calcitriol [PMID 16002434]; chenodeoxycholic acid [PMID 25466967]; deoxynivalenol [PMID 35224661, 37315771]; lactacystin [PMID 24498857]; perfluorooctanoic acid [PMID 35266797].